decarboxy-dehydroxy-demycosaminyl-nystatin (cpd34050) in ModelSEED biochemistry

formula C41H66O11, charge 0, mass 734.966; SMILES C[C@@H]1[C@H](O)[C@@H](C)/C=C/C=C/CCC=C/C=C/C=CC=C[C@H](O)C[C@@H]2O[C@](O)(C[C@@H](O)CCC[C@@H](O)C[C@@H](O)C[C@@H](O)CC(=O)O[C@H]1C)C[C@H](O)[C@H]2C; InChIKey NFFZEMWXQGNITJ-XZRDCBDRSA-N

MetaCyc CPD-17500

Formed in:
- 19 NADPH + Acetyl-CoA + 37 H+ + 15 Malonyl-CoA => 8 H2O + 19 NADP + 19 CoA + 18 CO2 + decarboxy-dehydroxy-demycosaminyl-nystatin (rxn41422)
Consumed in:
- NADPH + O2 + H+ + decarboxy-dehydroxy-demycosaminyl-nystatin => H2O + NADP + decarboxy-demycosaminyl-nystatin (rxn43419)